Possible Homo sapiens genes, matched automatically to the figure's text: PPAT, ASL, AMPD1, PNP, ADA, AHCY, XDH

Caption: A schematic representation of purine metabolic pathway. S-adenosylmethionine (SAM) can replenish ATP and GTP independently of PRPP by direct conversion into adenine via the polyamine pathway (indicated by red color). Alternatively, methyltransferases transform SAM into S-adenosylhomocysteine which can be then converted into adenosine and adenine.
Paper: Association of PRPS1 Mutations with Disease Phenotypes. Rahul Mittal, et al. Dis Markers. 2015;2015:127013. PMC4458296, F1
Pathway figure: Purine metabolic pathway
